One subsystem of iLJ478, a genome-scale metabolic model of Thermotoga maritima MSB8: 14 reactions and 11 genes.

reaction | equation | compartment | EC | gene rule | PMID
Adenosylhomocysteinase | S-Adenosyl-L-homocysteine + H2O <=> Adenosine + L-Homocysteine | cytosol | 3.3.1.1 | TM0172 | -
5 methyltetrahydropteroyltriglutamate homocysteine S methyltransferase | L-Homocysteine + 5 Methyltetrahydropteroyltri L glutamate C25H36N8O12 => Tetrahydropteroyltri L glutamate C24H34N8O12 + L-Methionine | cytosol | 2.1.1.14 | TM1286 | -
Methionine adenosyltransferase | ATP + H2O + L-Methionine => S-Adenosyl-L-methionine + Phosphate + Diphosphate | cytosol | 2.5.1.6 | TM1658 | -
Adenosylmethionine decarboxylase | S-Adenosyl-L-methionine + H+ => S-Adenosylmethioninamine + CO2 | cytosol | 4.1.1.50 | TM0655 | -
Methionine synthase | 5-Methyltetrahydrofolate + L-Homocysteine => H+ + L-Methionine + 5,6,7,8-Tetrahydrofolate | cytosol | 2.1.1.13 | (TM0268 or TM0269) or TM1286 | -
O-succinylhomoserine lyase (H2S) | Hydrogen sulfide + O-Succinyl-L-homoserine <=> H+ + L-Homocysteine + Succinate | cytosol | 2.5.1.48, 2.5.1.- | TM1270 | -
O succinylhomoserine lyase  elimination   reversible | H2O + O-Succinyl-L-homoserine <=> 2-Oxobutanoate + H+ + Ammonium + Succinate | cytosol | 4.2.99.9, 2.5.1.48 | TM1270 | -
S-adenosylhomocysteine nucleosidase | S-Adenosyl-L-homocysteine + H2O <=> Adenine + S-Ribosyl-L-homocysteine | cytosol | 3.2.2.9 | TM1129 | -
Homoserine O trans acetylase | Acetyl-CoA + L-Homoserine <=> O Acetyl L homoserine + CoA | cytosol | 2.3.1.31 | TM0881 | -
O acetylhomoserine  thiol  lyase | O Acetyl L homoserine + Hydrogen sulfide => Acetate + H+ + L-Homocysteine | cytosol | 2.5.1.49 | TM0882 | -
Metb1 (rev) | O Acetyl L homoserine + L-Cysteine <=> Acetate + L-Cystathionine + H+ | cytosol | 2.5.1.48 | TM1270 | -
5-methylthioribose-1-phosphate isomerase | 5-Methylthio-5-deoxy-D-ribose 1-phosphate => 5-Methylthio-5-deoxy-D-ribulose 1-phosphate | cytosol | 5.3.1.23 | TM0911 | -
Methylthioadenosine nucleosidase | 5-Methylthioadenosine + H2O => 5-Methylthio-D-ribose + Adenine | cytosol | 3.2.2.9, 3.2.2.16 | TM1129 | -
O-succinylhomoserine lyase (L-cysteine) | L-Cysteine + O-Succinyl-L-homoserine => L-Cystathionine + H+ + Succinate | cytosol | 2.5.1.48 | TM1270 or TM0882 | -

Genes: TM0655, TM0172, TM1129, TM0882, TM1658, TM1270, TM0881, TM1286, TM0268, TM0269, TM0911

Subsystem: Methionine Metabolism